# THO complex

Organism: Homo sapiens

## Subunits
THO complex subunit 1 (THOC1, UniProt Q96FV9). Required for efficient export of polyadenylated RNA. Acts as component of the THO subcomplex of the TREX complex which is thought to couple mRNA transcription, processing and nuclear export, and which specifically associates with spliced mRNA and not with unspliced pre-mRNA. TREX is recruited to spliced mRNAs by a transcription-independent mechanism, binds to mRNA upstream of the exon-junction complex (EJC) and is recruited in a splicing- and cap-dependent manner to a region near the 5' end of the mRNA where it functions in mRNA export to the cytoplasm via the TAP/NFX1 pathway. The TREX complex is essential for the export of Kaposi's sarcoma-associated herpesvirus (KSHV) intronless mRNAs and infectious virus production. Regulates transcriptional elongation of a subset of genes. Involved in genome stability by preventing co-transcriptional R-loop formation.
THO complex subunit 2 (THOC2, UniProt Q8NI27). Required for efficient export of polyadenylated RNA and spliced mRNA. Acts as component of the THO subcomplex of the TREX complex which is thought to couple mRNA transcription, processing and nuclear export, and which specifically associates with spliced mRNA and not with unspliced pre-mRNA. TREX is recruited to spliced mRNAs by a transcription-independent mechanism, binds to mRNA upstream of the exon-junction complex (EJC) and is recruited in a splicing- and cap-dependent manner to a region near the 5' end of the mRNA where it functions in mRNA export to the cytoplasm via the TAP/NFX1 pathway. The TREX complex is essential for the export of Kaposi's sarcoma-associated herpesvirus (KSHV) intronless mRNAs and infectious virus production. THOC2 (and probably the THO complex) is involved in releasing mRNA from nuclear speckle domains. Required for NXF1 localization to the nuclear rim.
THO complex subunit 5 homolog (THOC5, UniProt Q13769). Acts as component of the THO subcomplex of the TREX complex which is thought to couple mRNA transcription, processing and nuclear export, and which specifically associates with spliced mRNA and not with unspliced pre-mRNA. TREX is recruited to spliced mRNAs by a transcription-independent mechanism, binds to mRNA upstream of the exon-junction complex (EJC) and is recruited in a splicing- and cap-dependent manner to a region near the 5' end of the mRNA where it functions in mRNA export to the cytoplasm via the TAP/NFX1 pathway. The TREX complex is essential for the export of Kaposi's sarcoma-associated herpesvirus (KSHV) intronless mRNAs and infectious virus production. THOC5 in conjunction with ALYREF/THOC4 functions in NXF1-NXT1 mediated nuclear export of HSP70 mRNA; both proteins enhance the RNA binding activity of NXF1 and are required for NXF1 localization to the nuclear rim. Involved in transcription elongation and genome stability. Involved in alternative polyadenylation site choice by recruiting CPSF6 to 5' region of target genes; probably mediates association of the TREX and CFIm complexes.
THO complex subunit 6 homolog (THOC6, UniProt Q86W42). Acts as component of the THO subcomplex of the TREX complex which is thought to couple mRNA transcription, processing and nuclear export, and which specifically associates with spliced mRNA and not with unspliced pre-mRNA. TREX is recruited to spliced mRNAs by a transcription-independent mechanism, binds to mRNA upstream of the exon-junction complex (EJC) and is recruited in a splicing- and cap-dependent manner to a region near the 5' end of the mRNA where it functions in mRNA export to the cytoplasm via the TAP/NFX1 pathway. The TREX complex is essential for the export of Kaposi's sarcoma-associated herpesvirus (KSHV) intronless mRNAs and infectious virus production. Plays a role in apoptosis negative control involved in brain development.
THO complex subunit 7 homolog (THOC7, UniProt Q6I9Y2). Required for efficient export of polyadenylated RNA. Acts as component of the THO subcomplex of the TREX complex which is thought to couple mRNA transcription, processing and nuclear export, and which specifically associates with spliced mRNA and not with unspliced pre-mRNA. TREX is recruited to spliced mRNAs by a transcription-independent mechanism, binds to mRNA upstream of the exon-junction complex (EJC) and is recruited in a splicing- and cap-dependent manner to a region near the 5' end of the mRNA where it functions in mRNA export to the cytoplasm via the TAP/NFX1 pathway. The TREX complex is essential for the export of Kaposi's sarcoma-associated herpesvirus (KSHV) intronless mRNAs and infectious virus production.